A compound

## Properties
* Formula: C4H4O5
* Exact mass: 132.0059
* Mol weight: 132.07

## Reactions
* this compound + H2O <=> meso-Tartaric acid (R02547, EC 3.3.2.4)

## Pathways
* Glyoxylate and dicarboxylate metabolism (map00630)

Name of this compound: trans-2,3-Epoxysuccinate
KEGG compound C03548

## Comment
* Relative configuration (including both enantiomers)

## Cross-references
* PubChem: 6351
* ChEBI: 15900
* PDB-CCD: EPO[PDBj]
* J-GLOBAL: J135.998C
